brivudine
Drosophila melanogaster, Comparative Toxicogenomics Database, MeSH C020235

Brivudine binds to protein:
- dnk (PMID 18384378)
